PSMD6: pathway-derived functional interactions
Reactome functional interaction network. Organism: Homo sapiens.

PSMD6 acts on [catalysis] AMER1, ANAPC1, ANAPC10, ANAPC11, ANAPC15, ANAPC16, ANAPC2, ANAPC4, ANAPC5, ANAPC7, APC, APOBEC3G, AURKA, AURKB, AXIN1, AXIN2, BIRC2, BIRC3, BTRC, BUB1B, BUB3, CCDC22, CCND1, CCNE1, CCNE2, CD4, CD40, CD40LG, CDC16, CDC20, CDC23, CDC25A, CDC26, CDC27, CDC6, CDK1, CDK2, CDKN1A, CDKN1B, CFTR, CKS1B, COMMD1, COP1, CRY1, CRY2, CSNK1A1, CTNNB1, CUL1, CUL2, CUL3, CUL5, DVL1, DVL2, DVL3, EGLN1, EGLN3, ELOB, ELOC, EPAS1, FBXL7, FBXO5, FZR1, GLI1, GLI2, GLI3, GMNN, GSK3B, GTSE1, HECW1, HIF1A, HIF3A, HIVEP3, HNRNPD, ITCH, KLHL12, LIMD1, LTA, LTB, LTBR, MAD2L1, MAP3K14, MAPK6, NF1, NFE2L2, NFKB1, NFKB2, NFKBIA, NFKBIB, NFKBIE, NOTCH4, NUMB, OAZ1, OAZ2, OAZ3, ODC1, ORC1, PAK2, PER1, PER2, PLK1, PRICKLE1, PTEN, PTTG1, RB1, RBX1, REL, RELA, RELB, RNF146, ROBO3, RPS27A, RUNX2, RUNX3, SHH, SKP1, SKP2, SMURF2, SPOP, SPRED1, SUFU, TNF, TNFRSF11A, TNFRSF12A, TNFRSF13C, TNFRSF1B, TNFSF11, TNFSF12, TNFSF13B, TNFSF14, TNKS, TNKS2, TP53, TP73, TRAF2, TRAF3, UBA52, UBB, UBC, UBE2C, UBE2D1, UBE2E1, UBE2S, UBXN7, VHL, WWP1, ZSWIM8.
PSMD6 is functionally linked, without direction, to [same complex, shared input] ADRM1, NEDD8, NUB1, PAAF1, PSMA1, PSMA2, PSMA3, PSMA4, PSMA5, PSMA6, PSMA7, PSMA8, PSMB1, PSMB2, PSMB3, PSMB4, PSMB5, PSMB6, PSMB7, PSMC1, PSMC2, PSMC3, PSMC4, PSMC5, PSMC6, PSMD1, PSMD10, PSMD11, PSMD12, PSMD13, PSMD14, PSMD2, PSMD3, PSMD4, PSMD5, PSMD7, PSMD8, PSME4, RIPPLY2, SEM1, TBX6, UBD, UCHL5, USP14.